Regulog: MalR - Bacillales
Species: Bacillales
Database: RegPrecise 3
Biological process: Malate utilization
Effector: MalK, sensor histidine kinase (malate)
Regulator family: CitB
Regulator type: Transcription factor
Regulation mode: activator
Genomes: Bacillus subtilis subsp. subtilis str. 168 (4 genes); Bacillus halodurans C-125 (1 genes); Bacillus licheniformis DSM 13 (3 genes); Bacillus pumilus SAFR-032 (3 genes); Bacillus amyloliquefaciens FZB42 (3 genes)
Most common sites: TTTTTTAATTA-(9)-TTTATTAACTT, TTAATTTAATT-(9)-TTTTTTAACTT, AATTTAAATAA-(10)-AAATTAAGTAA, TTGCTCTTTTA-(6)-CTACTTTTTTT, CTACTTTTTTT-(6)-TTAGGTTAATC, TTAATTTAATT-(9)-TTATTTTAATT

Regulated gene orthologs, most conserved first:
- ywkA (NAD-dependent malate dehydrogenase (EC 1.1.1.38)): 4 of 5 genomes (BSU37050, BLi03953, BPUM_3348, RBAM_034210)
- ywkB (Malate permease): 4 of 5 genomes (BSU37040, BLi03952, BPUM_3347, RBAM_034200)
- maeN (Malate Na(+) symporter): 3 of 5 genomes (BSU31580, BLi03342, BPUM_2827)
- yflS (Putative malate transporter): 3 of 5 genomes (BSU07570, BH3327, RBAM_007730)
